# UBE2D1
Organism: Homo sapiens
Identifier: P51668
Protein name: Ubiquitin-conjugating enzyme E2 D1

Regulation collected from pathway and interaction resources:
UBE3A (Ubiquitin-protein ligase E3A) activates UBE2D1 [BioGRID, HINT, HPRD, SPIKE, Wang; PMID 10066826, 14517261, 15001357, 17426036, 19240029, 23542176, 24743594, 27903893, 33961781, 8090726, 8576257, 9450543, 9575161, 16713569]
UBE3C (Ubiquitin-protein ligase E3C) activates UBE2D1 [HINT, Wang; PMID 11278995, 12692129, 16601690, 25723849, 33637724, 33853758, 9575161]
TRIP12 (E3 ubiquitin-protein ligase TRIP12) activates UBE2D1 [HINT, Wang; PMID 18627766, 19028681, 23663701, 33961781, 9575161]
SMURF2 (E3 ubiquitin-protein ligase SMURF2) activates UBE2D1 [HINT, SIGNOR; PMID 20858899, 24709419, 25723849, 32669362]
PEX12 (Peroxisome assembly protein 12) activates UBE2D1 [SIGNOR; PMID 19687296]
RPS27A+UBA1 complex activates UBE2D1 [SIGNOR; PMID 34199813]
RPS27A+UBA6 complex activates UBE2D1 [SIGNOR; PMID 34199813]
UBA1+UBA52 complex activates UBE2D1 [SIGNOR; PMID 34199813]
UBA1+UBB complex activates UBE2D1 [SIGNOR; PMID 34199813]
UBA1+UBC complex activates UBE2D1 [SIGNOR; PMID 34199813]
UBA52+UBA6 complex activates UBE2D1 [SIGNOR; PMID 34199813]
UBA6+UBB complex activates UBE2D1 [SIGNOR; PMID 34199813]
UBA6+UBC complex activates UBE2D1 [SIGNOR; PMID 34199813]
Signalling regulators without a cited paper, each activates UBE2D1: ADRM1, AKT1, ANAPC1, ANAPC10, ANAPC2, ANAPC4, ANAPC5, CCNB1, CDC16, CDC23, CDC26, CDC27, CDK1, FZR1, HSPB1, IDE, PAAF1, PLK1, POMP, PSMA1, PSMA2, PSMA3, PSMA4, PSMA5, PSMA6, PSMA7, PSMA8, PSMB1, PSMB10, PSMB11, PSMB2, PSMB3, PSMB4, PSMB5, PSMB6, PSMB7, PSMB8, PSMB9, PSMC1, PSMC2, PSMC3, PSMC4, PSMC5, PSMC6, PSMD1, PSMD10, PSMD11, PSMD12, PSMD13, PSMD14, PSMD2, PSMD3, PSMD4, PSMD5, PSMD6, PSMD7, PSMD8, PSMD9, PSME1, PSME2, PSME3, PSME4, PSMF1, RAD23B, SEM1, SLC10A2, UBE2E1, UBQLN1, UBR1, UBXN1, UCHL5 [Wang]; DYRK1A [Cui2007, Wang]
Binding partners, no direction known: AMFR [HINT, Lit-BM-17, SPIKE; PMID 24810856, 36593296, 19549727, 19690564]; ARIH2 [HINT, SPIKE; PMID 27312108, 19549727]; BIRC2 [HINT, InnateDB, Lit-BM-17; PMID 12525502, 19854138, 21048196, 21113135, 21931591, 22117219, 24633224, 24975362, 25527291, 27197231, 28542143, 34839354, 14960576, 18230607]; BIRC3 [HINT, InnateDB, Lit-BM-17; PMID 12525502, 15494311, 16395405, 21113135, 21931591, 24633224, 34839354, 14960576, 15147886]; BRCA1 [HINT, Lit-BM-17; PMID 11278247, 12485996, 12732733, 12887909, 12890688, 14636569, 14638690, 16403807, 19712108, 19916563, 24507701, 27312108]; CBL [HINT, Wang; PMID 18508924, 18632619, 20675402, 31120930]; CHFR [HINT, HuRI, Lit-BM-17, SPIKE; PMID 11807090, 20388495, 22285184, 19549727]; DTX2 [HINT, HuRI, IntAct; PMID 36197986, 21516116, 25416956, 32296183]; DTX3 [HuRI, IntAct, SPIKE; PMID 19549727, 32296183]; DTX3L [HINT, HPRD, Lit-BM-17, SPIKE; PMID 19818714, 35037691, 36197986, 12670957, 19549727]; DZIP3 [HINT, Lit-BM-17, SPIKE; PMID 12538761, 19549727]; LRSAM1 [HINT, Lit-BM-17, SPIKE; PMID 26811492, 28335037, 19549727]; MARCHF5 [BioGRID, HINT; PMID 36136752, 19741096, 33657094]; MDM4 [HINT, HPRD; PMID 12393902, 17301054]; MID1 [HINT, HuRI, IntAct, Lit-BM-17, SPIKE; PMID 21143188, 21296087, 25207814, 25278022, 28548391, 36820504, 19549727, 25416956, 32296183]; MID2 [HINT, HuRI, IntAct, Lit-BM-17; PMID 21143188, 25416956, 32296183]; MKRN2 [HINT, HuRI, IntAct; PMID 32194692, 25416956, 32296183]; MKRN3 [HINT, IntAct, SPIKE; PMID 33744966, 34692086, 19549727, 25416956]; MUL1 [HINT, Lit-BM-17, SPIKE; PMID 21597459, 26018823, 28763789, 31929179, 19690564]; MYLIP [HINT, Lit-BM-17; PMID 21685362, 21734303, 29707137]; NFKBIA [BioGRID, HINT, InnateDB, Lit-BM-17; PMID 9362451, 9409737, 10437795]; OTUB1 [HINT, HuRI, IntAct, Lit-BM-17, SPIKE; PMID 22124327, 24403071, 26752685, 32049508, 33961781, 19549727, 32296183, 24071738]; RFWD3 [Lit-BM-17, SPIKE; PMID 19549727, 19690564]; RING1 [HINT, HuRI, IntAct, Lit-BM-17, SPIKE; PMID 19956605, 19549727, 32296183]; RLIM [BioGRID, HINT, Lit-BM-17, SPIKE; PMID 22596162, 19164295, 26926424, 30413534, 19549727]; RNF10 [HINT, IntAct, SPIKE; PMID 33961781, 19549727]; RNF11 [HINT, HPRD, HuRI, IntAct, Lit-BM-17, SPIKE; PMID 14562029, 19549727, 19690564, 32296183]; RNF111 [IntAct, Lit-BM-17; PMID 19549727, 19690564, 25416956]; RNF114 [HINT, IntAct, Lit-BM-17, SPIKE; PMID 21571784, 28625874, 31209351, 33961781, 19549727]; RNF115 [HuRI, IntAct, SPIKE; PMID 19690564, 25416956, 31515488, 32296183]
Binding partners, no direction known: RNF125 [HINT, HuRI, InnateDB, Lit-BM-17; PMID 17990982, 21571784, 27411375, 17460044, 19549727]; RNF126 [HINT, HPRD, HuRI, IntAct, SPIKE; PMID 34643674, 16189514, 19549727, 25416956, 31515488]; RNF13 [HINT, Lit-BM-17; PMID 22890573, 19690564]; RNF130 [HINT, Lit-BM-17; PMID 16549277, 19690564]; RNF14 [IntAct, SPIKE; PMID 19549727, 25416956]; RNF167 [HINT, Lit-BM-17, SPIKE; PMID 16314844, 33650289, 35114100, 19690564]; RNF168 [BioGRID, HINT; PMID 27462807, 26508657, 31501315]; RNF181 [HINT, HuRI, IntAct, Lit-BM-17, SPIKE; PMID 18331836, 26711259, 19690564, 32296183]; RNF182 [HINT, HuRI; PMID 18298843]; RNF185 [HINT, HuRI, IntAct; PMID 36966392, 19549727, 32296183]; RNF2 [HINT, HuRI, IntAct, Lit-BM-17; PMID 11513855, 19549727, 32296183]; RNF25 [HINT, HuRI, IntAct, Lit-BM-17; PMID 14517261, 33961781, 19549727, 19690564, 32296183]; RNF4 [BioGRID, HINT, Lit-BM-17, SPIKE; PMID 23504328, 18408734, 21857666, 23560854, 24656128, 24714598, 24882209, 24969970, 26950370, 27678051, 32733036, 33188014, 19549727, 19690564]; RNF5 [HuRI, IntAct; PMID 19549727, 25416956, 32296183]; RNF7 [HINT, Lit-BM-17, SPIKE; PMID 18799729, 19037258, 20603330, 21737450, 24044920, 24438103, 27697924, 28453520, 31387940, 33511555, 19549727]; SAP18 [Cui2007, Wang]; SIAH1 [HINT, HPRD, Lit-BM-17, SPIKE; PMID 11389839, 18070888, 18298843, 20181957, 19549727, 16713569]; SIN3A [Cui2007, Wang]; SMAD2 [Cui2007, Wang]; STK36 [Cui2007, Wang]; STUB1 [BioGRID, HINT, HPRD, SPIKE; PMID 34565360, 11557750, 12574167, 15198682, 15215316, 15466472, 16307917, 16554822, 16740632, 16809764, 16831871, 17426036, 17545168, 17873020, 18042044, 18485199, 18988734, 19056735, 19103148, 19240029, 19648119, 20146531, 20675402, 20729196, 21157430, 21209460, 21358815, 21454478, 21518764, 21898230, 21911421, 22101235, 22842904, 23109339, 23344957, 25451919, 26010904, 26330542, 27903893, 28362432, 28757353, 29091030, 29898993, 32591478, 34057440, 35061295, 36027913, 16169850, 16189514]; TOPORS [HINT, Lit-BM-17, SPIKE; PMID 15247280, 18077445, 19053840, 33961781, 19690564]; TRAF1 [Cui2007, Wang]; TRAF2 [Cui2007, HINT, Wang; PMID 20577214, 34117217]; TRAF6 [Lit-BM-17, SPIKE; PMID 19549727]; TRIM17 [HINT, Lit-BM-17, SPIKE; PMID 21143188, 19549727, 22493164]; TRIM23 [HINT, InnateDB; PMID 15684077, 16413270, 20724660]; TRIM25 [HINT, Lit-BM-17, SPIKE; PMID 17392790, 22350887, 24810856, 27154206, 27626314, 30118695, 31028095, 31600868, 33953350, 19549727]; TRIM27 [HINT, Lit-BM-17, SPIKE; PMID 21143188, 31747314, 33251042, 19549727]; TRIM3 [HINT, HuRI; PMID 24393003, 36481767]
Binding partners, no direction known: TRIM31 [HINT, Lit-BM-17, SPIKE; PMID 21143188, 27929086, 34016972, 34650049, 35217669, 19549727]; TRIM39 [HINT, HPRD, HuRI, IntAct, Lit-BM-17, SPIKE; PMID 22529100, 16189514, 19549727, 21516116, 25416956, 22493164]; TRIM50 [HINT, HuRI; PMID 21143188, 31176697]; TRIM63 [HINT, SPIKE; PMID 17426036, 19240029, 21396940, 19549727]; TRIM7 [BioGRID, HINT; PMID 32641828, 21143188, 31802035, 36576150]; TRIM8 [HuRI, IntAct, SPIKE; PMID 19549727, 32296183]; UBC [DIP, HINT; PMID 21857666, 22842904, 21095585, 21396940, 29667579, 30884854, 34581668, 36481767]; UBE2D1 [BioGRID, HINT; PMID 9362508, 20061386, 21396940, 21685362, 25327252, 31951392]; UBOX5 [HPRD, SPIKE; PMID 11274149, 19549727]; XIAP [BioGRID, HINT, HuRI, InnateDB, IntAct, Lit-BM-17, SPIKE; PMID 17318174, 15218035, 15300255, 15749826, 21113135, 22304967, 22825849, 24975362, 29678905, 19549727, 32296183, 12525502]; ZNRF1 [HINT, HuRI, IntAct, Lit-BM-17, SPIKE; PMID 22797923, 19549727, 19690564, 32296183]

Intercellular roles and location: intracellular
NetPath pathways: Transforming growth factor beta (TGF-beta) receptor